Pathway: thiamine diphosphate biosynthesis
Organism: Ureaplasma parvum serovar 3 (strain ATCC 700970)

Class: Cofactor biosynthesis

Member: Probable tRNA sulfurtransferase, gene thiI (UU418), UniProt Q9PQ71, EC 2.8.1.4
  [ThiI sulfur-carrier protein]-S-sulfanyl-L-cysteine + a uridine in tRNA + 2 reduced [2Fe-2S]-[ferredoxin] + ATP + H(+) = [ThiI sulfur-carrier protein]-L-cysteine + a 4-thiouridine in tRNA + 2 oxidized [2Fe-2S]-[ferredoxin] + AMP + diphosphate [RHEA:24176]
  [ThiS sulfur-carrier protein]-C-terminal Gly-Gly-AMP + S-sulfanyl-L-cysteinyl-[cysteine desulfurase] + AH2 = [ThiS sulfur-carrier protein]-C-terminal-Gly-aminoethanethioate + L-cysteinyl-[cysteine desulfurase] + A + AMP + 2 H(+) [RHEA:43340]
  Location: Cytoplasm
  Evidence for the pathway: by sequence model
